Loteprednol Etabonate
Oryctolagus cuniculus, Comparative Toxicogenomics Database, MeSH D000069559

Loteprednol Etabonate affects the localization of protein:
- NR3C1 (PMID 15684812)
